PACS2 (Homo sapiens): relations recorded in PhosphoSitePlus

PACS2 has its phosphorylation controlled by AKT1 [PMID 23852728]; CSNK2A1 [PMID 37523531].